Lipoprotein biosynthesis (signal peptide cleavage) in Synechococcus sp. (strain RCC307)

Class: Protein modification

Member: Lipoprotein signal peptidase, gene lspA (SynRCC307_1289), UniProt A5GTI3, EC 3.4.23.36
  Release of signal peptides from bacterial membrane prolipoproteins. Hydrolyzes -Xaa-Yaa-Zaa-|-(S,diacylglyceryl)Cys-, in which Xaa is hydrophobic (preferably Leu), and Yaa (Ala or Ser) and Zaa (Gly or Ala) have small, neutral side chains.
  Location: Cell inner membrane; Multi-pass membrane protein
  Function: This protein specifically catalyzes the removal of signal peptides from prolipoproteins.
  Evidence for the pathway: by sequence model
